Curated chemical-gene interactions, Comparative Toxicogenomics Database
Organism: Salmo salar

Effects on cell and tissue processes:
- [Dichlorodiphenyl Dichloroethylene affects cellular carbohydrate metabolic process] which results in decreased abundance of the compound, in Hepatocytes, Cells, Cultured (PMID 29148584)

Compound: Glucose-6-Phosphate (MeSH D019298)
